Poxvirus-OPG038 inhibition of host CD80/CD86 (Human-Poxvirus)
Organism: Homo sapiens, Vaccinia virus WR
Type: Gene Ontology causal activity model

Activities in causal order:
1. protein sequestering activity, enabled by OPG038 [direct assay: PMID 30918073]
   input: CD80 [PMID 30918073]; CD86 [PMID 30918073]
   occurs in: extracellular region [PMID 30918073]
   part of: symbiont-mediated suppression of host T-cell mediated immune response [PMID 30918073]
   directly negatively regulates (-) step 4 (CD80 receptor ligand activity) [direct assay: PMID 30918073]; step 3 (CD86 receptor ligand activity) [direct assay: PMID 30918073]
   directly positively regulates (+) step 2 (CD80 receptor ligand activity) [direct assay: PMID 30918073]
2. receptor ligand activity, enabled by CD80 [direct assay: PMID 24845157]
   input: CD274 [PMID 30918073]
   occurs in: plasma membrane [PMID 24845157]
   part of: negative regulation of T cell mediated immunity [PMID 11015443]
3. receptor ligand activity, enabled by CD86 [direct assay: PMID 24845157]
   input: CD28 [PMID 30918073]
   occurs in: plasma membrane (part of professional antigen presenting cell) [PMID 10606960]
   part of: T cell activation [PMID 7527824]
   directly positively regulates (+) step 5 (CD28 coreceptor activity) [direct assay: PMID 24845157]
4. receptor ligand activity, enabled by CD80 [direct assay: PMID 24845157]
   input: CD28 [PMID 30918073]
   occurs in: plasma membrane (part of professional antigen presenting cell) [PMID 11279502]
   part of: T cell activation [PMID 23918985]
   directly positively regulates (+) step 5 (CD28 coreceptor activity) [direct assay: PMID 24845157]
5. coreceptor activity, enabled by CD28 [author statement supported by traceable reference: PMID 9784967]
   input: PIK3C3 [PMID 7509360]
   occurs in: plasma membrane [PMID 9784967]
   part of: T cell activation [PMID 23918985]

Gene products: CD274, CD28, CD80, CD86, OPG038, PIK3C3